Transferred to 2.7.4.24
EC 2.7.1.155
Class: Transferases > Transferring phosphorus-containing groups > Phosphotransferases with an alcohol group as acceptor

[Comment]
- Transferred entry: diphosphoinositol-pentakisphosphate kinase. Now EC 2.7.4.24, diphosphoinositol-pentakisphosphate kinase. The enzyme had been incorrectly classified as the reaction involves transfer of a phospho group to another phospho group (EC 2.7.4) rather than to an hydroxy group (EC 2.7.1)

[History]
- EC 2.7.1.155 created 2003, deleted 2007
